L-methionine biosynthesis via salvage pathway in Aliivibrio fischeri (strain ATCC 700601 / ES114) (Vibrio fischeri)

Class: Amino-acid biosynthesis

Sub-pathway: S-methyl-5-thio-alpha-D-ribose 1-phosphate from S-methyl-5'-thioadenosine (hydrolase route)
Step 1 of 2: 5'-methylthioadenosine/S-adenosylhomocysteine nucleosidase, gene mtnN (VF_2128), UniProt Q5E2X3, EC 3.2.2.9
  S-adenosyl-L-homocysteine + H2O = S-(5-deoxy-D-ribos-5-yl)-L-homocysteine + adenine [RHEA:17805]
  S-methyl-5'-thioadenosine + H2O = 5-(methylsulfanyl)-D-ribose + adenine [RHEA:13617]
  5'-deoxyadenosine + H2O => 5-deoxy-D-ribose + adenine [RHEA:29859]
  Evidence for the pathway: by sequence model
